hsa-miR-542-3p
Homo sapiens, miRTarBase

Content: experimentally tested microRNA to target interactions; genes are those of the organism named

Repressed targets with strong evidence (13):
- AKT1 (AKT serine/threonine kinase 1): Immunohistochemistry, Luciferase reporter assay, Western blot (site gccgcccugggcugucugucacc, ccccuuccccuucugugucacag); PMID 26286747
- ANGPT2 (angiopoietin 2): Luciferase reporter assay, qRT-PCR, Western blot (site ugacaguuuacagacgcugcugucaca, acagcgugcagacucugucaca); PMID 24403060
- BIRC5 (baculoviral IAP repeat containing 5): Luciferase reporter assay, Microarray, qRT-PCR, Western blot; qRT-PCR, Luciferase reporter assay, Western blot; Flow, qRT-PCR, Western blot; Luciferase reporter assay, Microarray, qRT-PCR, Western blot, Other, rna-seq; PMID 20728447, 25046253, 26711968, 33562636
- BMP7 (bone morphogenetic protein 7): Luciferase reporter assay, qRT-PCR, Western blot (site GCCACUGUAAUGAUAUGUCACAA); Luciferase reporter assay, qRT-PCR, Western blot (site gccacuguaaugauaugucacaa, gccacuguaaugauagucucaaa); Luciferase reporter assay, qRT-PCR, Western blot, microarray; PMID 24503542, 26610487, 31829291
- CTTN (cortactin): Luciferase reporter assay, qRT-PCR, Western blot (site UUUGCCAAAUUGA-CUGUCACG, UUUGCCAAAUUGA-ACCAAGUG); PMID 26952924
- FZD7 (frizzled class receptor 7): Luciferase reporter assay, qRT-PCR, Western blot; PMID 27815069
- IGFBP1 (insulin like growth factor binding protein 1): Luciferase reporter assay (site GAUGAAAUAAUGUUCUGUCACG, GAUGAAAUAAUGUUUCUGUGAG); PMID 28051155
- ILK (integrin linked kinase): Immunoblot, Immunocytochemistry, Luciferase reporter assay; Immunohistochemistry, Luciferase reporter assay, Western blot (site agggaucagccccgccugucaca, agggaucagccccgccucagaca); PMID 21860426, 26286747
- MTDH (metadherin): Luciferase reporter assay, qRT-PCR, Western blot (site caUGAGGUGCAAACUCUGUCACa, caUGAGGUGCAAACUCUAGCUAa); PMID 25432696
- OTUB1 (OTU deubiquitinase, ubiquitin aldehyde binding 1): Luciferase reporter assay, qRT-PCR, Western blot (site ucacccccuUCUUCCUGUCACa); PAR-CLIP, luciferasereporterassay, westernblotting, qrt-pcr; PMID 28123857, 31939620
- PIK3R1 (phosphoinositide-3-kinase regulatory subunit 1): Immunohistochemistry, Luciferase reporter assay, Western blot (site aagggauaaucaucucugucaca, aagggauaaucaucucucagaca); PMID 26286747
- PIM1 (Pim-1 proto-oncogene, serine/threonine kinase): Luciferase reporter assay (site CACCAUUUUAAGUCCCUGUCACC, CACCAUUUUAAGUCCGACAGUGC); PMID 27107696
- RPS23 (ribosomal protein S23): Immunoprecipitaion, Luciferase reporter assay, Next Generation Sequencing (NGS), qRT-PCR, Western blot (site CAGUGCAUGAAACCCCUGUCACA, CAGUGCAUGAAACCCCAGGCGCA); PMID 24762395

Weak evidence from HITS-CLIP, PMID 19536157 (6):
- FAM174C (family with sequence similarity 174 member C)
- INSIG1 (insulin induced gene 1)
- RANBP2 (RAN binding protein 2)
- STON2 (stonin 2)
- TASOR2 (transcription activation suppressor family member 2)
- USF3 (upstream transcription factor family member 3)

Weak evidence from HITS-CLIP, PMID 23313552 (16):
- ATL2 (atlastin GTPase 2)
- TMEM184C (transmembrane protein 184C)
- EXOSC2 (exosome component 2)
- DAND5 (DAN domain BMP antagonist family member 5)
- MGRN1 (mahogunin ring finger 1)
- PLAC8 (placenta associated 8)
- LPCAT1 (lysophosphatidylcholine acyltransferase 1)
- TUFT1 (tuftelin 1)
- BRWD1 (bromodomain and WD repeat domain containing 1)
- CDC73 (cell division cycle 73)
- MCF2L2 (MCF.2 cell line derived transforming sequence-like 2)
- TBPL1 (TATA-box binding protein like 1)
- SPTBN2 (spectrin beta, non-erythrocytic 2)
- HPSE (heparanase)
- IRS2 (insulin receptor substrate 2)
- RDH10 (retinol dehydrogenase 10)

Weak evidence from HITS-CLIP, PMID 23706177 (5):
A1BG CA5B CA6 MED28 PARD6B

Weak evidence from HITS-CLIP, PMID 23824327 (27):
- AP1S2 (adaptor related protein complex 1 subunit sigma 2)
- CACNA1B (calcium voltage-gated channel subunit alpha1 B)
- CASS4 (Cas scaffold protein family member 4)
- CDC14B (cell division cycle 14B)
- EHD4 (EH domain containing 4)
- EIF2S3 (eukaryotic translation initiation factor 2 subunit gamma)
- ELOF1 (elongation factor 1)
- HSD17B12 (hydroxysteroid 17-beta dehydrogenase 12)
- IRX2 (iroquois homeobox 2)
- KIAA0408 (KIAA0408)
- MT1A (metallothionein 1A)
- OR51E2 (olfactory receptor family 51 subfamily E member 2)
- PRDM2 (PR/SET domain 2)
- PTCHD3 (patched domain containing 3 (gene/pseudogene))
- PTPRF (protein tyrosine phosphatase receptor type F)
- RBM22 (RNA binding motif protein 22)
- REEP3 (receptor accessory protein 3)
- RNASEH2B (ribonuclease H2 subunit B)
- SERF1A (small EDRK-rich factor 1A)
- SERF1B (small EDRK-rich factor 1B)
- SMNDC1 (survival motor neuron domain containing 1)
- TMEM145 (transmembrane protein 145)
- TSC22D2 (TSC22 domain family member 2)
- USP1 (ubiquitin specific peptidase 1)
- UTP4 (UTP4 small subunit processome component)
- WDR73 (WD repeat domain 73)
- ZBTB3 (zinc finger and BTB domain containing 3)

Weak evidence from HITS-CLIP, PMID 24906430 (5):
PPY ANGPT4 SPRYD4 TANGO2 GFRA1

Weak evidence from HITS-CLIP, PMID 27418678 (5):
- LETM1 (leucine zipper and EF-hand containing transmembrane protein 1)
- PNP (purine nucleoside phosphorylase)
- SSBP2 (single stranded DNA binding protein 2)
- TRMT2B (tRNA methyltransferase 2B)
- ZNF417 (zinc finger protein 417)

Weak evidence from PAR-CLIP, HITS-CLIP, PMID 21572407 (1):
KLHL21

Weak evidence from PAR-CLIP, PMID 20371350 (3):
OPA3, RPS28, SUPT16H

Weak evidence from PAR-CLIP, PMID 21572407 (15):
ATXN1, CSDE1, DMKN, KLHL27, LYRM4, MDM2, PTK6, RAB3D, SLC25A43, SLC71A3P, SMARCA5, SUN2, TRAPPC2, ZNF695, ZNF766

Weak evidence from PAR-CLIP, PMID 22012620 (2):
RPL28 ESRP2

Weak evidence from PAR-CLIP, PMID 23446348 (6):
RTL8A, PPP6R3, WTAP, HAT1, TFPI, CDC5L

Weak evidence from PAR-CLIP, PMID 23592263 (27):
- PRSS16 (serine protease 16)
- ANKRD33B (ankyrin repeat domain 33B)
- MIGA2 (mitoguardin 2)
- YAE1 (YAE1 maturation factor of ABCE1)
- TM6SF2 (transmembrane 6 superfamily member 2)
- COL4A1 (collagen type IV alpha 1 chain)
- HIC2 (HIC ZBTB transcriptional repressor 2)
- TLR5 (toll like receptor 5)
- SYNJ2BP (synaptojanin 2 binding protein)
- DPM2 (dolichyl-phosphate mannosyltransferase subunit 2, regulatory)
- MRPS17 (mitochondrial ribosomal protein S17)
- LARP4B (La ribonucleoprotein 4B)
- POMT2 (protein O-mannosyltransferase 2)
- MYLIP (myosin regulatory light chain interacting protein)
- DYRK3 (dual specificity tyrosine phosphorylation regulated kinase 3)
- TRIM28 (tripartite motif containing 28)
- CCL22 (C-C motif chemokine ligand 22)
- CD55 (CD55 molecule (Cromer blood group))
- PGAM4 (phosphoglycerate mutase family member 4)
- PPP1R15B (protein phosphatase 1 regulatory subunit 15B)
- MDM4 (MDM4 regulator of p53)
- FBLN5 (fibulin 5)
- PCNA (proliferating cell nuclear antigen)
- PURB (purine rich element binding protein B)
- MAP2K4 (mitogen-activated protein kinase kinase 4)
- SFT2D2 (SFT2 domain containing 2)
- SLC12A5 (solute carrier family 12 member 5)

Weak evidence from PAR-CLIP, PMID 24398324 (3):
- PTGR3 (prostaglandin reductase 3)
- PLCG2 (phospholipase C gamma 2)
- EPHB4 (EPH receptor B4)

Weak evidence from PAR-CLIP, PMID 26701625 (11):
- ACBD7 (acyl-CoA binding domain containing 7)
- AMD1 (adenosylmethionine decarboxylase 1)
- CACNA1H (calcium voltage-gated channel subunit alpha1 H)
- CAPS (calcyphosine)
- FOXK1 (forkhead box K1)
- GPRC5A (G protein-coupled receptor class C group 5 member A)
- NRGN (neurogranin)
- PGAM1 (phosphoglycerate mutase 1)
- R3HDM4 (R3H domain containing 4)
- RAC1 (Rac family small GTPase 1)
- SLC7A5 (solute carrier family 7 member 5)

Weak evidence from PAR-CLIP, PMID 27292025 (31):
- ALDOA (aldolase, fructose-bisphosphate A)
- ATP6V1E1 (ATPase H+ transporting V1 subunit E1)
- CCL16 (C-C motif chemokine ligand 16)
- CDKN1A (cyclin dependent kinase inhibitor 1A)
- COL9A2 (collagen type IX alpha 2 chain)
- COX18 (cytochrome c oxidase assembly factor COX18)
- ELAPOR1 (endosome-lysosome associated apoptosis and autophagy regulator 1)
- EXPH5 (exophilin 5)
- FCRL2 (Fc receptor like 2)
- GABPB2 (GA binding protein transcription factor subunit beta 2)
- GNL3L (G protein nucleolar 3 like)
- IL17RB (interleukin 17 receptor B)
- IMPACT (impact RWD domain protein)
- NF2 (NF2, moesin-ezrin-radixin like (MERLIN) tumor suppressor)
- OCIAD2 (OCIA domain containing 2)
- POLDIP2 (DNA polymerase delta interacting protein 2)
- PPIL4 (peptidylprolyl isomerase like 4)
- PPM1K (protein phosphatase, Mg2+/Mn2+ dependent 1K)
- RILPL1 (Rab interacting lysosomal protein like 1)
- RTCB (RNA 2',3'-cyclic phosphate and 5'-OH ligase)
- SHOC2 (SHOC2 leucine rich repeat scaffold protein)
- SLC30A4 (solute carrier family 30 member 4)
- STEAP2 (STEAP2 metalloreductase)
- STK32A (serine/threonine kinase 32A)
- TERF2 (telomeric repeat binding factor 2)
- TLCD2 (TLC domain containing 2)
- VPS53 (VPS53 subunit of GARP complex)
- YWHAB (tyrosine 3-monooxygenase/tryptophan 5-monooxygenase activation protein beta)
- ZNF157 (zinc finger protein 157)
- ZNF555 (zinc finger protein 555)
- ZNF641 (zinc finger protein 641)
